Inhibition, Phospholipase A leads to Disturbance, Lysosomal function
Key event relationship 837, AOP-Wiki
Upstream event: Inhibition, Phospholipase A
Downstream event: Disturbance, Lysosomal function

Part of:
- Phospholipase A2 (LPLA2) inhibitors leading to hepatotoxicity (AOP 130)